MNXR168952: RXN66-23.c.metaexp.NADP_NADPH

Reaction: CO2 + NADPH + 5alpha-cholest-8-en-3-one = NADP(+) + 4alpha-carboxy-5alpha-cholest-8-ene-3beta-ol
Mass and charge balanced.
Compounds:
- CO2 (MNXM13; chebi:16526), CO2, charge 0, SMILES O=C=O
- NADPH (MNXM738702; chebi:57783), C21H26N7O17P3, charge -4, SMILES NC(=O)C1=CN([C@@H]2O[C@H](COP(=O)([O-])OP(=O)([O-])OC[C@H]3O[C@@H](N4C=NC5=C4N=CN=C5N)[C@H](OP(=O)([O-])[O-])[C@@H]3O)[C@@H](O)[C@H]2O)C=CC1
- 5alpha-cholest-8-en-3-one (MNXM740536; chebi:87056), C27H44O, charge 0, SMILES CC(C)CCC[C@@H](C)[C@H]1CC[C@H]2C3=C(CC[C@]12C)[C@@]1(C)CCC(=O)C[C@@H]1CC3
- NADP(+) (MNXM5; chebi:58349), C21H25N7O17P3, charge -3, SMILES NC(=O)C1=CC=C[N+]([C@@H]2O[C@H](COP(=O)([O-])OP(=O)([O-])OC[C@H]3O[C@@H](N4C=NC5=C4N=CN=C5N)[C@H](OP(=O)([O-])[O-])[C@@H]3O)[C@@H](O)[C@H]2O)=C1
- 4alpha-carboxy-5alpha-cholest-8-ene-3beta-ol (MNXM726071; chebi:87055), C28H45O3, charge -1, SMILES CC(C)CCC[C@@H](C)[C@H]1CC[C@H]2C3=C(CC[C@]12C)[C@@]1(C)CC[C@H](O)[C@@H](C(=O)[O-])[C@@H]1CC3
EC numbers: 1.1.1.170 (3beta-hydroxysteroid-4alpha-carboxylate 3-dehydrogenase (decarboxylating))

The same reaction in each source database:
- Rhea 46848: 4alpha-carboxy-5alpha-cholest-8-ene-3beta-ol + NADP(+) = 5alpha-cholest-8-en-3-one + CO2 + NADPH
- ModelSEED rxn37499 (RXN66-23.c.metaexp.NADP_NADPH): NADP + 4alpha-carboxy-5alpha-cholesta-8-en-3beta-ol = NADPH + CO2 + 5alpha-cholesta-8-en-3-one
